# ZM447439
Type: chemical
Organism: Homo sapiens
Identifier: CHEBI:91376

Targets:
- ZM447439 (chemical) down-regulates AURKA by chemical inhibition. Other
- ZM447439 (chemical) down-regulates AURKB by chemical inhibition. Other
- ZM447439 (chemical) down-regulates AURKC by chemical inhibition. Other